MNXR163742: 8beta-hydroxygermacra-1(10),4,11(13)-trien-12-oate,[reduced NADPH---hemoprotein reductase]:oxygen oxidoreductase (6alpha-hydroxylating)

Reaction: 8beta-hydroxygermacra-1(10),4,11(13)-trien-12-oate (MNXM147885) + [Reduced NADPH---hemoprotein reductase] (MNXM728239) + O2 (MNXM735438) = eupatolide (MNXM52962) + [Oxidized NADPH---hemoprotein reductase] (MNXM729103) + 2 H2O (WATER)
Not balanced or not checked.
EC numbers: 1.14.14.169 (eupatolide synthase)

The same reaction in each source database:
- KEGG R12270 (8beta-hydroxygermacra-1(10),4,11(13)-trien-12-oate,[reduced NADPH---hemoprotein reductase]:oxygen oxidoreductase (6alpha-hydroxylating)): 8beta-Hydroxygermacrene A acid + [Reduced NADPH---hemoprotein reductase] + Oxygen <=> Eupatolide + [Oxidized NADPH---hemoprotein reductase] + 2 H2O
